Pathway: tetrahydrofolate interconversion
Organism: Bacteroides fragilis (strain ATCC 25285 / DSM 2151 / CCUG 4856 / JCM 11019 / LMG 10263 / NCTC 9343 / Onslow / VPI 2553 / EN-2)

Class: One-carbon metabolism

Member: Formate--tetrahydrofolate ligase, gene fhs (BF2256), UniProt Q5LD60, EC 6.3.4.3
  (6S)-5,6,7,8-tetrahydrofolate + formate + ATP = (6R)-10-formyltetrahydrofolate + ADP + phosphate [RHEA:20221]
  Evidence for the pathway: by sequence model
Member: Bifunctional protein FolD, gene folD (BF3058), UniProt Q5LAX0, EC 1.5.1.5, 3.5.4.9
  (6R)-5,10-methylene-5,6,7,8-tetrahydrofolate + NADP(+) = (6R)-5,10-methenyltetrahydrofolate + NADPH [RHEA:22812]
  (6R)-5,10-methenyltetrahydrofolate + H2O = (6R)-10-formyltetrahydrofolate + H(+) [RHEA:23700]
  Evidence for the pathway: by sequence model
Member: Serine hydroxymethyltransferase, gene glyA (BF2258), UniProt Q5LD58, EC 2.1.2.1
  (6R)-5,10-methylene-5,6,7,8-tetrahydrofolate + glycine + H2O = (6S)-5,6,7,8-tetrahydrofolate + L-serine [RHEA:15481]
  Cofactors: pyridoxal 5'-phosphate
  Location: Cytoplasm
  Evidence for the pathway: by sequence model
